OptFlux repository model iRsp1095: Terpenoid backbone biosynthesis
Organism: an organism that the file does not name
11 reactions.

- 2-C-Methyl-D-erythritol4-phosphate + NADP <=> H + NADPH + 1-Deoxy-D-xylulose5-phosphate in the cytosol. 1-deoxy-D-xylulose 5-phosphate reductoisomerase, no gene assigned.
- CTP + H + 2-C-Methyl-D-erythritol4-phosphate <=> Diphosphate + 4-(Cytidine5'-diphospho)-2-C-methyl-D-erythritol in the cytosol. 4-diphosphocytidyl-2C-methyl-D-erythritol synthase, no gene assigned.
- ATP + 4-(Cytidine5'-diphospho)-2-C-methyl-D-erythritol <=> 2-Phospho-4-(cytidine5'-diphospho)-2-C-methyl-D-erythritol + ADP in the cytosol. 4-diphosphocytidyl-2-C-methyl-D-erythritol kinase, no gene assigned.
- 2-Phospho-4-(cytidine5'-diphospho)-2-C-methyl-D-erythritol <=> H + CMP + 2-C-Methyl-D-erythritol2,4-cyclodiphosphate in the cytosol. 2-C-methyl-D-erythritol 2,4-cyclodiphosphate synthase, no gene assigned.
- H + 2-C-Methyl-D-erythritol2,4-cyclodiphosphate + Reducedferredoxin <=> Oxidizedferredoxin + H2O + 1-Hydroxy-2-methyl-2-butenyl4-diphosphate in the cytosol. 4-hydroxy-3-methylbut-2-en-1-yl diphosphate synthase, no gene assigned.
- H + 1-Hydroxy-2-methyl-2-butenyl4-diphosphate + NADPH <=> H2O + Dimethylallyldiphosphate + NADP in the cytosol. 4-hydroxy-3-methylbut-2-enyl diphosphate reductase, no gene assigned.
- H + 1-Hydroxy-2-methyl-2-butenyl4-diphosphate + NADPH => H2O + Isopentenyldiphosphate + NADP in the cytosol. 4-hydroxy-3-methylbut-2-enyl diphosphate reductase, no gene assigned.
- trans,trans-Farnesyldiphosphate + 5 Isopentenyldiphosphate => 5 Diphosphate + all-trans-Octaprenyldiphosphate in the cytosol. geranylgeranyl pyrophosphate synthase/polyprenyl synthetase, no gene assigned.
- H + trans,trans-Farnesyldiphosphate + Isopentenyldiphosphate => Diphosphate + trans,trans,cis-Geranylgeranyldiphosphate in the cytosol. undecaprenyl pyrophosphate synthetase, no gene assigned.
- 7 Isopentenyldiphosphate + trans,trans,cis-Geranylgeranyldiphosphate => 7 Diphosphate + H + di-trans,poly-cis-Undecaprenyldiphosphate in the cytosol. undecaprenyl pyrophosphate synthetase, no gene assigned.
- D-Glyceraldehyde3-phosphate + H + Pyruvate => CO2 + 1-Deoxy-D-xylulose5-phosphate in the cytosol. 1-deoxy-D-xylulose-5-phosphate synthase, no gene assigned.